3-Oxoadipate (cpd00630) in ModelSEED biochemistry

formula C6H6O5, charge -2, mass 158.0; SMILES O=C([O-])CCC(=O)CC(=O)[O-]; InChIKey RTGHRDFWYQHVFW-UHFFFAOYSA-L

Synonyms: 3-Keto-adipate; 3-Oxoadipic acid; 3-ketoadipate; 3-oxohexanedioate; beta-ketoadipate

KEGG C00846; MetaCyc 3-KETO-ADIPATE; ChEBI 15775; BiGG 3oxoadp

Formed in:
- NADH + H+ + Maleylacetate => NAD + 3-Oxoadipate (rxn02141, EC 1.3.1.32)
- NADPH + H+ + Maleylacetate => NADP + 3-Oxoadipate (rxn02142, EC 1.3.1.32)
- H2O + 3-oxoadipate-enol-lactone <=> 3-Oxoadipate (rxn02144, EC 3.1.1.24)
- H+ [outside] + 3-Oxoadipate [outside] <=> H+ [inside] + 3-Oxoadipate [inside] (rxn12673)
- 3-Oxoadipate [inside] <=> 3-Oxoadipate [outside] (rxn12786)
Consumed in:
- Succinyl-CoA + 3-Oxoadipate <=> Succinate + 3-Oxoadipyl-CoA (rxn02143, EC 2.8.3.6)
- 3-Oxoadipate + NAD-P-OR-NOP <=> H+ + Maleylacetate + NADH-P-OR-NOP (rxn20159, EC 1.3.1.32)
- Acetyl-CoA + 3-Oxoadipate <=> Succinyl-CoA + Acetoacetate (rxn60386)